Morphine
organism not stated, Comparative Toxicogenomics Database, MeSH D009020

Morphine results in increased expression of protein:
- BAX, TP53 (PMID 9469450)
- CCR5 (PMID 14644156)
- FAS (PMID 16529824)
- PLAT (PMID 16619846)

Morphine results in increased activity of protein:
- NOS1 (PMID 21235400)
- OPRM1 (PMID 35072756)
- TLR4 (PMID 19833175)

Morphine results in increased expression of mRNA:
- NOS2 (PMID 9469450)
- PLAT (PMID 16619846)

Morphine results in increased phosphorylation of protein:
- GSK3B (PMID 19966058)

Morphine binds to protein:
- OPRM1 (PMID 12350293)

Morphine results in decreased susceptibility to protein:
- OXT (PMID 1315136)

Morphine affects the susceptibility to protein:
- POMC (PMID 7127082)

Interactions in context:
- Morphine inhibits the reaction [AGT protein alternative form results in increased expression of AVP protein] (PMID 6262492)
- Naloxone inhibits the reaction [Morphine inhibits the reaction [AGT protein alternative form results in increased expression of AVP protein]] (PMID 6262492)
- CALCA protein affects the susceptibility to Morphine (PMID 14511336)
- GSK3B protein results in decreased activity of Morphine (PMID 19966058)
- N,N,N',N'-tetrakis(2-pyridylmethyl)ethylenediamine inhibits the reaction [Morphine results in increased phosphorylation of GSK3B protein] (PMID 19966058)
- Morphine promotes the reaction [HINT1 protein binds to PRKCG protein] (PMID 21235400)
- MC4R protein affects the susceptibility to Morphine (PMID 16153779)
- [Morphine affects the activity of OPRM1 protein] which results in decreased susceptibility to OXT protein (PMID 9151298)
- Morphine binds to and results in increased activity of OPRM1 protein (PMID 10319781, 16464448, 18699797)
- Morphine inhibits the reaction [Enkephalin, Ala(2)-MePhe(4)-Gly(5)- binds to OPRM1 protein] (PMID 24345467)
- [[Naloxone binds to and results in decreased activity of OPRM1 protein] which co-treated with Morphine] affects the localization of Guanosine 5'-O-(3-Thiotriphosphate) (PMID 11413242)
- [[Naltrexone binds to and results in decreased activity of OPRM1 protein] which co-treated with Morphine] affects the localization of Guanosine 5'-O-(3-Thiotriphosphate) (PMID 11413242)
- Morphine inhibits the reaction [OXT protein results in increased abundance of Nitrates] (PMID 9151298)
- Morphine inhibits the reaction [OXT protein results in increased abundance of Nitrites] (PMID 9151298)
- Naloxone inhibits the reaction [Morphine inhibits the reaction [OXT protein results in increased abundance of Nitrates]] (PMID 9151298)
- Naloxone inhibits the reaction [Morphine inhibits the reaction [OXT protein results in increased abundance of Nitrites]] (PMID 9151298)
- Naloxone inhibits the reaction [Morphine results in decreased susceptibility to OXT protein] (PMID 1315136)
- Naloxone affects the reaction [Morphine results in increased expression of PLAT mRNA] (PMID 16619846)
- Naloxone affects the reaction [Morphine results in increased expression of PLAT protein] (PMID 16619846)
- PLAT protein promotes the reaction [Morphine results in increased secretion of Dopamine] (PMID 16619846)
- PLG protein promotes the reaction [Morphine results in increased secretion of Dopamine] (PMID 16619846)
- POMC results in decreased susceptibility to Morphine (PMID 3421781)
- SERPINE1 protein inhibits the reaction [Morphine results in increased secretion of Dopamine] (PMID 16619846)
- VIP protein results in decreased susceptibility to Morphine (PMID 9920454)

Effects on cell and tissue processes:
- BAX protein affects the reaction [Morphine results in increased apoptotic process], in Macrophages (PMID 9469450)
- CASP1 protein affects the reaction [Morphine results in increased apoptotic process], in Macrophages (PMID 9469450)
- EPO protein inhibits the reaction [Morphine results in increased apoptotic process], in Peritoneum, Macrophages (PMID 15039469)
- Morphine promotes the reaction [FAS protein results in increased apoptotic process] (PMID 16529824)
- [Morphine results in increased abundance of Nitric Oxide] which results in increased apoptotic process, in Macrophages (PMID 9469450)
- Morphine results in increased apoptotic process, in HEK293 Cells (PMID 19071087)
- Morphine results in increased apoptotic process, in Nervous System (PMID 19418264)
- [Morphine results in increased expression of TP53 protein] which results in increased apoptotic process, in Macrophages (PMID 9469450)
- BCL2 protein inhibits the reaction [Morphine results in increased autophagy], in Neurons, Cell Line, Tumor (PMID 20190558)
- ARRB2 protein inhibits the reaction [Morphine results in increased cell death], in Breast, Cell Line, Tumor (PMID 19239323)
- Morphine results in increased cell death, in Breast, Cell Line, Tumor (PMID 19239323)
- Calcium inhibits the reaction [Morphine results in decreased chemical synaptic transmission], in Ganglia, Sympathetic (PMID 6258392)
- Magnesium inhibits the reaction [Calcium inhibits the reaction [Morphine results in decreased chemical synaptic transmission]], in Ganglia, Sympathetic (PMID 6258392)
- Morphine results in decreased chemical synaptic transmission (PMID 6122334)
- Nalorphine inhibits the reaction [Morphine results in decreased chemical synaptic transmission], in Ganglia, Sympathetic (PMID 6258392)
- Naloxone inhibits the reaction [Morphine results in decreased chemical synaptic transmission], in Ganglia, Sympathetic (PMID 6258392)
- Morphine inhibits the reaction [CCL3 protein results in increased leukocyte chemotaxis], in Monocytes (PMID 9629232)
- Morphine inhibits the reaction [N-Formylmethionine Leucyl-Phenylalanine results in increased leukocyte chemotaxis], in Granulocytes, Cells, Cultured (PMID 7909619)
- Morphine results in decreased leukocyte chemotaxis, in Leukocytes (PMID 14644156)
- Morphine results in decreased leukocyte chemotaxis, in Granulocytes, Cells, Cultured (PMID 7909619)
- Naloxone inhibits the reaction [Morphine inhibits the reaction [CCL3 protein results in increased leukocyte chemotaxis]], in Monocytes (PMID 9629232)
- Morphine affects negative regulation of NF-kappaB transcription factor activity (PMID 22258905)
- Morphine inhibits the reaction [AGT protein alternative form results in increased regulation of blood pressure], in Blood Vessels (PMID 6262492)
- Morphine results in decreased regulation of blood pressure, in Cardiovascular System (PMID 6123475)
- Morphine affects regulation of I-kappaB kinase/NF-kappaB signaling (PMID 22258905)
